Pathway figure: Hypothesized model for E4-ORF1-induced constitutive Myc protein expression mediated by EGFR, InsR/IGF1R, and PI3K
Paper: Adenovirus E4-ORF1 Dysregulates Epidermal Growth Factor and Insulin/Insulin-Like Growth Factor Receptors To Mediate Constitutive Myc Expression. Kathleen Kong, et al. J Virol. 2015 Nov 1;89(21):10774-10785. PMC4621122, FIG 8
Automatic matches of the figure's words to Homo sapiens gene names (unchecked): DLG1, MTOR, MYC, IGF1R, INSR, EGFR

Caption: Hypothesized model for E4-ORF1-induced constitutive Myc protein expression mediated by EGFR, InsR/IGF1R, and PI3K. (A) In normal MCF10A cells, EGFR and Dlg1 form a Dlg1:EGFR complex at the plasma membrane. When activated by ligand, EGFR autophosphorylates tyrosine (Y) residues that directly mediate Ras/Mek/Erk signaling (black) and also those that augment Ras/Mek/Erk signaling (white). InsR/IGF1R activated by ligand specifically downregulates EGFR autophosphorylation on white Y residues that augment Ras/Mek/Erk signaling. (B) E4-ORF1 assembles two different protein complexes at the plasma membrane to activate three separate signaling pathways. E4-ORF1 forms the E4-ORF1:Dlg1:EGFR:InsR:IGF1R quinary complex by binding to the Dlg1:EGFR complex and promoting EGFR dimerization and EGFR association with InsR and IGF1R. In the quinary complex, the E4-ORF1 D2 element promotes EGFR autophosphorylation on black Y residues to activate Ras/Mek/Erk signaling, whereas the E4-ORF1 PBM via binding to Dlg1 enhances the latter signaling by antagonizing InsR/IGF1R-mediated suppression of EGFR autophosphorylation on white Y residues. An additional consequence of E4-ORF1 forming the quinary complex is activation of InsR/IGF1R (denoted by asterisks) and undetermined downstream signaling pathways. E4-ORF1 also binds both Dlg1 and PI3K to form the Dlg1:E4-ORF1:PI3K ternary complex, which activates the PI3K/Akt/mTOR pathway. (C) The three signaling pathways (Ras/Mek/Erk, InsR/IGF1R, and PI3K/Akt/mTOR) activated by E4-ORF1 converge in the nucleus to promote constitutive Myc expression, which enhances Ad replication by ensuring the formation of sufficient quantities of E4-ORF1:Myc complexes to stimulate anabolic glucose metabolism and nucleotide biosynthesis. See the text for details about steps 1 to 8 in the model.
